Pathway figure: Immuno-antibiotics: targeting microbial metabolic pathways sensed by unconventional T cells
Paper: Immuno-antibiotics: targeting microbial metabolic pathways sensed by unconventional T cells. Matthias Eberl, et al. Immunother Adv. 2021 Jan;1(1):ltab005. PMC9327107, F2
Possible Homo sapiens genes, matched automatically to the figure's text: RIT1, MTG1, RIT2, ANKRD23, NEUROD1, TUBB4B

Caption: Reaction steps of the riboflavin pathway and generation of the MAIT cell ligand 5-OP-RU. Red colour denotes the individual enzymes involved in the pathway. Enzymes are labelled according to their names in E. coli; genes and enzymes in other bacteria such as Bacillus subtilis or Lactococcus lactis may follow a different nomenclature. Note also that RibC catalyses the dismutation of two DMRL molecules. Enzymes: RibA, guanosine-5’-triphosphate (GTP) cyclohydrolase II; RibB, 3,4-dihydroxy-2-butanone 4-phosphate (DHBP) synthase; RibC, riboflavin synthase; RibD, 2,5-diamino-6-(5′-phospho-d-ribosylamino)-4-pyrimidinone (DARP) deaminase/reductase; RibE, 6,7-dimethyl-8-(1-d-ribityl)lumazine synthase (lumazine synthase);??, hypothetical phosphatase.
